phylloquinol biosynthesis

5 reactions in ModelSEED biochemistry, ordered through shared intermediates.

1. RXN-7568.c (rxn24310): H+ + 1-4-Dihydroxy-2-naphthoate + Phytyl diphosphate => CO2 + PPi + 3-phytyl-1,4-naphtoquinol. EC 2.5.1.-
2. RXN-7569.c (rxn24312): S-Adenosyl-L-methionine + 3-phytyl-1,4-naphtoquinol <=> S-Adenosyl-homocysteine + H+ + Phytonadiol. EC 2.1.1.329
3. unnamed reaction (rxn42688): 1-4-Dihydroxy-2-naphthoate + Acceptor <=> Donor-H2 + 1,4-diketo-2-naphthoate
4. unnamed reaction (rxn44318): H+ + Phytyl diphosphate + 1,4-diketo-2-naphthoate => CO2 + PPi + Demethylphylloquinone. EC 2.5.1.130
5. quinone reductase (rxn36826): NADPH + H+ + Demethylphylloquinone <=> NADP + 3-phytyl-1,4-naphtoquinol. EC 1.6.5.12, 1.6.5.2

Classes: Phylloquinol Biosynthesis; Quinol and Quinone Biosynthesis; Vitamin Biosynthesis; Cofactor, Prosthetic Group, Electron Carrier, and Vitamin Biosynthesis

Contained in: superpathway of phylloquinol biosynthesis